Fads1, fatty acid desaturase 1 (Rattus norvegicus)

Lipid-related gene in the LIPID MAPS Proteome Database (LMP012818). Gene ID 84575. UniProt Q920R3.

Alternate names: fatty acid desaturase 1; D5D; delta-5 desaturase; delta(5) desaturase; delta(5) fatty acid desaturase;
Map Location: 1q43
EC Number: 1.14.19.-
Summary: catalyzes the Delta(5,6) desaturation of fatty acids of the n-6 and n-3 series [RGD, Feb 2006]
Function: Component of a lipid metabolic pathway that catalyzes biosynthesis of highly unsaturated fatty acids (HUFA) from precursor essential polyunsaturated fatty acids (PUFA) linoleic acid (LA) (18:2n-6) and alpha-linolenic acid (ALA) (18:3n-3). Catalyzes the desaturation of dihomo-gamma-linoleic acid (DHGLA) (20:3n-6) and eicosatetraenoic acid (20:4n-3) to generate arachidonic acid (AA) (20:4n-6) and eicosapentaenoic acid (EPA)(20:5n-3) respectively (By similarity)
Induction: Regulated by dietary vitamin A and exogenous retinoic acid in liver
Pathway: Lipid metabolism; polyunsaturated fatty acid biosynthesis.
Similarity: Belongs to the fatty acid desaturase family
Similarity: Contains 1 cytochrome b5 heme-binding domain
Subcellular Location: Endoplasmic reticulum membrane {ECO:0000250}; Multi-pass membrane protein . Mitochondrion .
Tissue Specificity: Highly abundant in adrenal gland and mammary tissue and moderately in liver, kidney, lung, spleen, thymus, brain, and eye
KEGG pathways: Biosynthesis of unsaturated fatty acids; Fatty acid metabolism
Reactome pathways: alpha-linolenic acid (ALA) metabolism; alpha-linolenic (omega3) and linoleic (omega6) acid metabolism; Fatty acid, triacylglycerol, and ketone body metabolism; Linoleic acid (LA) metabolism; Metabolism; Metabolism of lipids and lipoproteins; PPARA activates gene expression; Regulation of lipid metabolism by Peroxisome proliferator-activated receptor alpha (PPARalpha)
GO function: heme binding (IEA); iron ion binding (IEA); oxidoreductase activity, acting on paired donors, with oxidation of a pair of donors resulting in the reduction of molecular oxygen to two molecules of water (IDA)
GO process: aging (IEP); arachidonic acid metabolic process (IMP); cellular response to starvation (IEA); response to insulin (IEP); response to isolation stress (IEP); response to nutrient (IEP); response to organic cyclic compound (IEP); response to organic substance (IEP); response to sucrose (IEP); response to vitamin A (IEP); unsaturated fatty acid biosynthetic process (IDA)
GO component: endoplasmic reticulum (IEA); integral component of membrane (IEA); intracellular membrane-bounded organelle (IDA); mitochondrion (IEA); nucleus (IDA)
Domains: Cytochrome b5-like heme/steroid binding domain; Fatty acid desaturase, type 1; Fatty acid/sphingolipid desaturase